Caption: Distinct cryptic proteins populate the immunopeptidome and the whole‐cell proteome. Like DRiPs, some cryptic proteins may be unstable, readily degraded and directed to the MHC‐I loading pathway. Meanwhile, a subset of cryptic proteins may exhibit secondary structure and function that, if advantageous, render it stable in the genome and conserved in evolution
Paper: Decoding the Cryptic Proteome Between Antigens and Novel Functional Proteins. Emma G. Bawden, et al. Eur J Immunol. 2025 Dec 19;55(12). PMC12716223, F2
Pathway figure: Distinct cryptic proteins populate the immunopeptidome and the whole‐cell proteome
